MIBiG BGC0002085: everninomicin D, everninomicin E, everninomicin G, everninomicin F

Organism: Micromonospora carbonacea (NCBI taxon 47853)
Biosynthetic class: saccharide, oligosaccharide (glycosyltransferase evdGT1; glycosyltransferase evdGT2; glycosyltransferase evdGT3; glycosyltransferase evdGT5)
Locus: CP058322.1, positions 866393-925867. Evidence linking the locus to the compound: Knock-out studies; Enzymatic assays; Heterologous expression
Annotation: completeness complete, quality questionable.

Compounds
- everninomicin D: SMILES COC[C@H]1O[C@@H](O[C@@H]2OC[C@@H]3O[C@@]4(OC[C@@](O)([C@H](C)OC)[C@@H]5OCO[C@H]54)O[C@H]3[C@H]2OC)[C@@H](OC)[C@@H](O)[C@@H]1O[C@@H]1O[C@H](C)[C@H](OC)[C@H](O[C@H]2C[C@@]3(C)O[C@@]4(C[C@@H](O)[C@H](O[C@H]5C[C@@H](O[C@H]6C[C@](C)([N+](=O)[O-])[C@@H](OC)[C@H](C)O6)[C@H](OC(=O)C6=C(C)C(Cl)=C(O)C(Cl)=C6OC)[C@@H](C)O5)[C@@H](C)O4)O[C@@H]3[C@@H](C)O2)[C@H]1O; bioactivity: antibacterial, inhibitor; structure evidence: NMR; Mass spectrometry; X-ray crystallography; Total synthesis; database ids pubchem:5490208, npatlas:NPA032756
- everninomicin E: SMILES COC[C@H]1O[C@@H](O[C@@H]2OC[C@@H]3O[C@]4(O[C@H]3[C@H]2OC)OC[C@@](O)([C@H](C)OC)[C@@H]2OCO[C@@H]42)[C@@H](OC)[C@@H](O)[C@@H]1O[C@@H]1O[C@H](C)[C@H](OC)[C@H](O[C@H]2C[C@@]3(C)O[C@@]4(C[C@@H](O)[C@H](O[C@H]5C[C@@H](O[C@H]6C[C@](C)(N)[C@@H](OC)[C@H](C)O6)[C@H](OC(=O)C6=C(C)C(Cl)=C(O)C(Cl)=C6OC)[C@@H](C)O5)[C@@H](C)O4)O[C@@H]3[C@@H](C)O2)[C@H]1O
- everninomicin G: SMILES COC[C@H]1O[C@@H](O[C@@H]2OC[C@@H]3O[C@]4(O[C@H]3[C@H]2OC)OC[C@@](O)([C@H](C)OC)[C@@H]2OCO[C@@H]42)[C@@H](OC)[C@@H](O)[C@@H]1O[C@@H]1O[C@H](C)[C@H](OC)[C@H](O[C@H]2C[C@@]3(C)O[C@@]4(C[C@@H](O)[C@H](O[C@H]5C[C@@H](O[C@H]6C[C@](C)(N=O)[C@@H](OC)[C@H](C)O6)[C@H](OC(=O)C6=C(C)C(Cl)=C(O)C(Cl)=C6OC)[C@@H](C)O5)[C@@H](C)O4)O[C@@H]3[C@@H](C)O2)[C@H]1O
- everninomicin F: SMILES COC[C@H]1O[C@@H](O[C@@H]2OC[C@@H]3O[C@]4(O[C@H]3[C@H]2OC)OC[C@@](O)([C@H](C)OC)[C@@H]2OCO[C@@H]42)[C@@H](OC)[C@@H](O)[C@@H]1O[C@@H]1O[C@H](C)[C@H](OC)[C@H](O[C@H]2C[C@@]3(C)O[C@@]4(C[C@@H](O)[C@H](O[C@H]5C[C@@H](O[C@H]6C[C@](C)(NO)[C@@H](OC)[C@H](C)O6)[C@H](OC(=O)C6=C(C)C(Cl)=C(O)C(Cl)=C6OC)[C@@H](C)O5)[C@@H](C)O4)O[C@@H]3[C@@H](C)O2)[C@H]1O

Genes, in cluster order
- evdM1 (HXZ27_03905, QLD23463.1; 250 aa, - strand): H-ring C4' O-methyltransferase. role: tailoring (shown by activity assay; knock-out)
- evdU1 (HXZ27_03910, QLD23464.1; 442 aa, + strand): Unknown. predicted role: transport
- evdX1 (HXZ27_03915, QLD23465.2; 385 aa, + strand): RNA methyltrasnferase. role: resistance/immunity
- evdU2 (HXZ27_03920, QLD23466.1; 489 aa, - strand): Unknown
- evdM2 (HXZ27_03925, QLD23467.1; 274 aa, + strand): H-ring C2/C3 O-methyltransferase. role: tailoring (shown by knock-out)
- evdM3 (HXZ27_03930, QLD23468.1; 429 aa, + strand): D-ring C3 C-methyltransferase. role: tailoring (shown by knock-out)
- evdM4 (HXZ27_03935, QLD23469.1; 394 aa, + strand): G-ring C2 O-methyltransferase. role: tailoring
- evdGT1 (HXZ27_03940, QLD23470.1; 339 aa, + strand): Glycosyltransferase. role: scaffold biosynthesis; domains Glycos_transf_1
- evdU3 (HXZ27_03945, QLD23471.1; 137 aa, + strand): Unknown
- evdS1 (HXZ27_03950, QLD23472.1; 314 aa, - strand): 4-ketoreductase. role: precursor biosynthesis
- evdM5 (HXZ27_03955, QLD28327.2; 342 aa, - strand): A1-ring -methyltransferase. role: tailoring (shown by activity assay; knock-out)
- evdU4 (HXZ27_03960, QLD23473.1; 276 aa, - strand): Unknown
- evdX2 (HXZ27_03965, QLD23474.2; 265 aa, - strand): RNA methyltrasnferase. role: resistance/immunity
- evdD1 (HXZ27_03970, QLD23475.1; 344 aa, + strand): Acyltransferase. role: precursor biosynthesis; domains ksIII
- evdM6 (HXZ27_03975, QLD23476.1; 240 aa, - strand): F-ring C6 O-methyltransferase. role: tailoring
- evdGT2 (HXZ27_03980, QLD23477.1; 438 aa, - strand): Glycosyltransferase. role: scaffold biosynthesis; domains MGT
- evdS2 (HXZ27_03985, QLD23478.1; 405 aa, - strand): Epimerase (F-ring C-2). role: precursor biosynthesis
- evdO1 (HXZ27_03990, QLD23479.1; 313 aa, - strand): Orthester synthase. role: scaffold biosynthesis (shown by knock-out); domains PhyH
- evdM7 (HXZ27_03995, QLD28328.2; 243 aa, - strand): F-ring C2 O-methyltransferase. role: tailoring
- evdD2 (HXZ27_04000, QLD23480.1; 481 aa, - strand): Halogenase. role: tailoring; domains Trp_halogenase
- evdGT3 (HXZ27_04005, QLD23481.1; 380 aa, + strand): Glycosyltransferase. role: scaffold biosynthesis; domains MGT
- evdU5 (HXZ27_04010, QLD23482.2; 325 aa, + strand): Pyruvate dehydrogenase subunit alpha. predicted role: biosynthetic, additional; domains DXP_synthase_N
- evdU6 (HXZ27_04015, QLD23483.1; 320 aa, + strand): Pyruvate dehydrogenase subunit beta. predicted role: biosynthetic, additional
- evdGT4 (HXZ27_04020, QLD23484.1; 337 aa, + strand): Glycosyltransferase. role: scaffold biosynthesis; domains Glycos_transf_2
- evdU7 (HXZ27_04025, QLD23485.1; 350 aa, + strand): Unknown
- evdO2 (HXZ27_04030, QLD23486.1; 252 aa, - strand): Orthester synthase. role: scaffold biosynthesis (shown by knock-out); domains PhyH
- evdS3 (HXZ27_04035, QLD23487.1; 309 aa, + strand): Epimerase/dehydratase. role: precursor biosynthesis; domains RmlD_sub_bind
- evdS4 (HXZ27_04040, QLD23488.1; 355 aa, + strand): Glucose-1-phosphate thymidyltransferase. role: precursor biosynthesis; domains NTP_transf_3; EC 2.7.7.24
- evdS5 (HXZ27_04045, QLD23489.2; 329 aa, + strand): 4,6 dehydratase. role: precursor biosynthesis; domain order NAD_binding_4; EC 4.2.1.46
- evdS6 (HXZ27_04050, QLD23490.1; 342 aa, + strand): 4-epimerase. role: precursor biosynthesis; domain order TD
- evdMO1 (HXZ27_04060, QLD28329.2; 450 aa, + strand): Oxidase/E-ring C4 O-methyltransferase. role: tailoring; domains PhyH
- evdD3 (HXZ27_04065, QLD23491.1; 1267 aa, - strand): Polyketide synthase. role: precursor biosynthesis; domain order PKS_KS(Hybrid-KS) - PKS_AT - PKS_DH - PKS_PP
- evdU8 (HXZ27_04070, QLD28330.1; 249 aa, + strand): Unknown
- evdS7 (HXZ27_04075, QLD23492.1; 307 aa, + strand): 4-ketoreductase. role: precursor biosynthesis; domains RmlD_sub_bind
- evdGT5 (HXZ27_04080, QLD28331.2; 295 aa, - strand): Glycosyltransferase. role: scaffold biosynthesis
- evdR1 (HXZ27_04085, QLD23493.1; 82 aa, - strand): Regulator. role: regulation
- evdS8 (HXZ27_04095, QLD23495.2; 341 aa, - strand): 3-ketoreductase. role: precursor biosynthesis
- evdS9 (HXZ27_04100, QLD28332.2; 470 aa, - strand): 2,3-dehydratase. role: precursor biosynthesis
- evdS10 (HXZ27_04105, QLD28333.1; 346 aa, - strand): 4,6-dehydratase. role: precursor biosynthesis; domains RmlD_sub_bind
- evdX3 (HXZ27_04110, QLD23496.1; 254 aa, - strand): RNA Methyltrasnferase. role: resistance/immunity
- evdS11 (HXZ27_04115, QLD23497.1; 312 aa, - strand): UDP-glucose 4-epimerase. role: precursor biosynthesis; domain order NAD_binding_4
- evdN1 (HXZ27_04120, QLD23498.2; 400 aa, + strand): Nitrosynthase. role: tailoring (shown by activity assay); domains CaiA, Acyl-CoA_dh_N, Acyl-CoA_dh_M, Acyl-CoA_dh_1
- evdS12 (HXZ27_04125, QLD23499.2; 375 aa, + strand): 3-aminotransferase. role: precursor biosynthesis; domain order Aminotran_5
- evdM8 (HXZ27_04130, QLD23500.1; 416 aa, + strand): A-ring C3 C-methyltransferase. role: tailoring
- evdS13 (HXZ27_04133, QLL25664.1; 207 aa, + strand): 3,5 epimerase. role: precursor biosynthesis; domains dTDP_sugar_isom
- evdS14 (HXZ27_04135, QLD23501.1; 369 aa, - strand): 4-ketoreductase. role: precursor biosynthesis; domain order NAD_binding_4
- evdM9 (HXZ27_04140, QLD23502.1; 306 aa, - strand): A-ring C4 O-methyltransferase. role: tailoring; EC 2.1.1.-
- evdU9 (HXZ27_04145, QLD23503.1; 517 aa, - strand): Unknown
- evdR2 (HXZ27_04150, QLD23504.1; 286 aa, - strand): Regulator. role: regulation
- evdR3 (HXZ27_04155, QLD23505.1; 436 aa, - strand): Regulator. role: regulation

References: PMID 20866105, PMID 26240321, PMID 30525509, PMID 32686210, patent WO2002079505A2, patent US10696996B2, patent US20090004649A1